Organism: Homo sapiens

Regulation collected from pathway and interaction resources:
FUS (RNA-binding protein FUS) activates [this gene product] [SIGNOR; PMID 32808651]
Signalling regulators without a cited paper, each activates [this gene product]: CDK4, CSNK1E, DYRK4, PRKCA, PRKCZ, TGFBR2 [PhosphoNetworks, Wang]; FGFR1, FGFR2, IRAK3, MAP3K7, MAPKAPK5, NUAK1, PDPK1, PRKAA1, PRKAA2, PRKACA, PTK2B, RAF1, STK24, SYK [Wang]
Signalling regulators without a cited paper, each inhibits [this gene product]: MAX, MYC [Wang]
FOXP3 (Forkhead box protein P3) regulates transcription of [this gene product] [HTRIdb; PMID 20554955]
MYC (Myc proto-oncogene protein) represses transcription of [this gene product] [DoRothEA-A, ENCODE-proximal, HTRI, HTRIdb, TFactS, DoRothEA confidence A; PMID 12747840]
STAT6 (Signal transducer and activator of transcription 6) regulates transcription of [this gene product] [PAZAR; PMID 21828071]
hsa-miR-525 targets the mRNA of [this gene product] [miRTarBase; PMID 35923244]
Binding partners, no direction known: NCK1 [DOMINO, SPIKE; PMID 17474147]; PIK3R1 [DOMINO, SPIKE; PMID 17474147]; STT3A [HPRD, SPIKE; PMID 16169070, 17145710]; WNK1 [SPIKE; PMID 20936779]

Intercellular roles and location: intracellular

Target: CSDE1
Identifier: O75534
Protein name: Cold shock domain-containing protein E1